MNXR189373: (S)-2-methylbutanoyl-CoA:acceptor 2,3-oxidoreductase

Reaction: AH2 + (2E)-2-methylbut-2-enoyl-CoA = (2S)-2-methylbutanoyl-CoA + A
Not balanced or not checked.
EC numbers: 1.3.8.1 (short-chain acyl-CoA dehydrogenase); 1.3.99.12 (Transferred entry: 1.3.8.5); 1.3.99.3 (Transferred entry: 1.3.8.7, 1.3.8.8 and 1.3.8.9)

The same reaction in each source database:
- ModelSEED rxn06334 ((S)-2-methylbutanoyl-CoA:acceptor 2,3-oxidoreductase; 2-Methylbutanoyl-CoA:(acceptor) oxidoreductase; R03172): 2-Methylbutyryl-CoA + A = Tiglyl-CoA + AH2
- ModelSEED rxn15392 (2-Methylbutanoyl-CoA:(acceptor) oxidoreductase; (S)-2-methylbutanoyl-CoA:acceptor 2,3-oxidoreductase; R03173): 2-Methylbutyryl-CoA + A = Tiglyl-CoA + AH2
- ModelSEED rxn39382 ((S)-2-methylbutanoyl-CoA:acceptor 2,3-oxidoreductase): A + (S)-2-Methylbutanoyl-CoA = Tiglyl-CoA + AH2
